Curated chemical-gene interactions, Comparative Toxicogenomics Database
Organism: Salmo salar

The compound binds to protein:
- ESR1 (PMID 11944962)

Compound: afimoxifene (MeSH C016601)
